Text mining of the figure suggests these Homo sapiens genes: XRCC4, AIR, BAX

Caption: The genetic defects containing the DNA repair gene, telomerase activity, redox genes, and anti-oxidant capacity superimposed by common environmental factors are responsible for increased DNA damage by increased free oxygen radical production in SSc patients. Increased DNA damage then activates type 1 interferon pathway to induce inflammation and collage synthesis mimicking inflamm-aging in patients with SSc. On the other hand, the free radicals may also further impede DNA repair in SSc patients.
Paper: Molecular Basis of Accelerated Aging with Immune Dysfunction-Mediated Inflammation (Inflamm-Aging) in Patients with Systemic Sclerosis. Chieh-Yu Shen, et al. Cells. 2021 Dec;10(12):3402. PMC8699891, F5
Pathway figure: Molecular Basis of Accelerated Aging with Immune Dysfunction-Mediated Inflammation (Inflamm-Aging) in Patients with Systemic Sclerosis
